GR signaling pathway
The Glucocorticoid Receptor in Cardiovascular Health and Disease. Bing Liu, et al. Cells. 2019 Oct;8(10):1227. PMC6829609, Figure 2

GR signaling pathway. Glucocorticoids bind to GR via both genomic and non-genomic signaling pathways. Once inside the nucleus, GR can function in three ways, all of which can activate or repress gene expression.
